JNK cascade ( PDGF signaling pathway )
Source: INOH, through Pathway Commons. Organism: Homo sapiens.
Pathway Commons derived these pairs by rule from the database's reactions. Any PMIDs belong to those reactions, and may not test the pair. Where INOH names a whole class, such as kinases, every member is listed, tested or not.

Network:
- MAP2K4 changes the state of MAPK8 [PMID 7600581, 7600582, 7652575, 7839144, 7992057, 8137421 and 302 more].
- MAPK8 changes the state of JUN [PMID 1496019, 1922387, 7600582, 7652575, 7737130, 7744008 and 198 more].
- MAP2K4 controls phosphorylation of MAPK8 [PMID 7600581, 7600582, 7652575, 7839144, 7992057, 8137421 and 301 more].
- MAPK8 controls phosphorylation of JUN [PMID 1496019, 1922387, 7600582, 7652575, 7737130, 7744008 and 188 more].

Genes (3): JUN, MAP2K4, MAPK8